Organism: Korarchaeum cryptofilum (strain OPF8)

Sub-pathway: 5-formamido-1-(5-phospho-D-ribosyl)imidazole-4-carboxamide from 5-amino-1-(5-phospho-D-ribosyl)imidazole-4-carboxamide (formate route)
Step 1 of 1: 5-formaminoimidazole-4-carboxamide-1-(beta)-D-ribofuranosyl 5'-monophosphate synthetase, gene purP (Kcr_0400), UniProt B1L3X7, EC 6.3.4.23
  5-amino-1-(5-phospho-beta-D-ribosyl)imidazole-4-carboxamide + formate + ATP = 5-formamido-1-(5-phospho-D-ribosyl)imidazole-4-carboxamide + ADP + phosphate [RHEA:24836]
  Cofactors: Mg(2+), Mn(2+)
  Evidence for the pathway: by sequence model

Pathway: IMP biosynthesis via de novo pathway (purine metabolism) in Korarchaeum cryptofilum (strain OPF8).
